Organism: Homo sapiens
Source: CORUM
Cell line: HEK-293 cells
Purification: coimmunoprecipitation; fluorescent resonance energy transfer
Reference: PMID 21190959

Subunits (2):
- EGFR (epidermal growth factor receptor): Epidermal growth factor receptor
- SSTR5 (somatostatin receptor 5): Somatostatin receptor type 5

Complex: EGFR-SSTR5 complex
Human embryonic kidney-293 cells transfected with somatostatin (SST) receptor 5 (SSTR5) exhibit inhibition of EGFR phosphorylation and modulate MAPK and phosphatidylinositol-3-protein kinase/AKT cell survival signaling. Furthermore, suppression of EGFR by using small interference RNA and an antagonist (AG1478) potentiates the SST effect via activation of SSTR5 on signaling molecules. In wild-type human embryonic kidney-293 cells, EGFR/ErbB2 exists as constitutive heterodimers. The presence of SSTR5 leads to the dissociation of the heteromeric complex of EGFR/ErbB2 and display preferential heterodimerization between SSTR5 and EGFR in an agonist-dependent manner. These findings highlight a mechanism and potential role of SSTR5 to attenuate the EGFR-mediated signaling pathways involved in tumorigenesis (PMID: 21190959). SSTR1 and SSTR5 exist as preformed heterodimers with ErbB1 under basal conditions in MCF-7 cells. SST did not alter these interactions; however, upon treatment with EGF, SSTR1/ErbB1 and SSTR5/ErbB1 heterodimers dissociated in a receptor-specific manner with SSTR1/ErbB1 showing a 60% decrease in FRET efficiency and SSTR5/ErbB1 showing complete loss of FRET efficiency (PMID: 19070659).
Functions: epidermal growth factor receptor signaling pathway; G protein-coupled receptor signaling pathway; somatostatin signaling pathway
